Automatic matches of the figure's words to Homo sapiens gene names (unchecked): LRP1, CMA1, RECK, FAP, A2M, TFPI2, THBS2, DPP4, MMP9, MMP2, MMP14, TIMP2, TIMP1, TIMP4, TIMP3, ELN, FN1
Automatic matches of the figure's words to Mus musculus gene names (unchecked): Lrp1, Cma1, Reck, Fap, A2m, Tfpi2, Thbs2, Dpp4, Mmp9, Mmp2, Mmp14, Timp2, Timp1, Timp4, Timp3, Eln, Fn1

Caption: TGF-β1 and E2 cause differential regulation of genes involved in extracellular matrix turnover. A gene set enrichment analysis using Pathway Studio of genes identified by RNA-Seq revealed that exposure to 5 ng/mL TGF-β1 (top) and 10 nM E2 (bottom) caused statistically significant (p < 0.05) enrichment of the extracellular matrix turnover pathway. Gray boxes denote cellular processes involved in the extracellular matrix turnover pathway. Red proteins indicate up-regulation and blue proteins indicate down-regulation as determined by RNA-Seq
Paper: Transforming growth factor beta1 targets estrogen receptor signaling in bronchial epithelial cells. L. Cody Smith, et al. Respir Res. 2018;19:160. PMC6117929, F8
Pathway figure: TGFB1 and E2 cause differential regulation of genes involved in extracellular matrix turnover
